Organism: Escherichia coli
Category: Metabolite Pathway / Metabolic

Steps:
1. 2,3-Dihydroxyisovaleric acid <=> Water + 2 α-Ketoisovaleric acid; enzyme: dihydroxy acid dehydratase (ilvD)
2. α-Ketoisovaleric acid + 5,10-Methylene-THF + Water => Tetrahydrofolic acid + 2-dehydropantoate; enzyme: 3-methyl-2-oxobutanoate hydroxymethyltransferase (panB); EC 2.1.2.11; in Cytosol
3. Hydrogen Ion + 2-dehydropantoate + NADPH => (R)-pantoate + NADP; enzyme: 2-dehydropantoate 2-reductase (panE), acetohydroxy acid isomeroreductase (ilvC); EC 1.1.1.169; in Cytosol
4. L-Aspartic acid + Hydrogen Ion => β-Alanine + Carbon dioxide; enzyme: aspartate 1-decarboxylase (panD); in Cytosol
5. Adenosine triphosphate + β-Alanine + (R)-pantoate => Adenosine monophosphate + Pantothenic acid + Hydrogen Ion + Pyrophosphate; enzyme: pantothenate synthetase (panC); EC 6.3.2.1; in Cytosol
6. Adenosine triphosphate + Pantothenic acid => Adenosine diphosphate + Hydrogen Ion + D-4'-Phosphopantothenate; enzyme: pantothenate kinase (coaA); EC 2.7.1.33; in Cytosol
7. L-Cysteine + Cytidine triphosphate + D-4'-Phosphopantothenate => Hydrogen Ion + Pyrophosphate + 4'-Phosphopantothenoylcysteine + Cytidine monophosphate; enzyme: fused 4'-phosphopantothenoylcysteine decarboxylase and phosphopantothenoylcysteine synthetase (dfp); EC 4.1.1.36,6.3.2.5; in Cytosol
8. Hydrogen Ion + 4'-Phosphopantothenoylcysteine => 4'-phosphopantetheine + Carbon dioxide; enzyme: fused 4'-phosphopantothenoylcysteine decarboxylase and phosphopantothenoylcysteine synthetase (dfp); in Cytosol
9. 4'-phosphopantetheine + Adenosine triphosphate + Hydrogen Ion => Pyrophosphate + Dephospho-CoA; enzyme: phosphopantetheine adenylyltransferase (coaD); EC 2.7.7.3; in Cytosol
10. Adenosine triphosphate + Dephospho-CoA => Adenosine diphosphate + Coenzyme A + Hydrogen Ion; enzyme: Dephospho-CoA kinase (coaE); EC 2.7.1.24; in Cytosol
11. Hydrogen Ion + Dephospho-CoA + Adenosine triphosphate => 2'-(5-Triphosphoribosyl)-3'-dephospho-CoA + Adenine; enzyme: 2-(5''-triphosphoribosyl)-3'-dephosphocoenzyme-A synthase (citG); EC 2.4.2.52

Linked pathways:
Valine Biosynthesis (SMP0000832) via α-Ketoisovaleric acid; Aspartate Metabolism (SMP0000809) via L-Aspartic acid

Proteins:
2-(5''-triphosphoribosyl)-3'-dephosphocoenzyme-A synthase (citG, P77231); 2-dehydropantoate 2-reductase (panE, P0A9J4); 3-methyl-2-oxobutanoate hydroxymethyltransferase (panB, P31057); Aspartate 1-decarboxylase (panD, P0A790); Coenzyme A biosynthesis bifunctional protein coaBC (dfp, P0ABQ0); Dephospho-CoA kinase (coaE, P0A6I9); Pantothenate kinase (coaA, P0A6I3); Phosphopantetheine adenylyltransferase (coaD, P0A6I6); Dihydroxy-acid dehydratase (ilvD, P05791); Ketol-acid reductoisomerase (ilvC, P05793); Pantothenate synthetase (panC, P31663)

Metabolites:
(R)-pantoate; 2'-(5-Triphosphoribosyl)-3'-dephospho-CoA; 2,3-Dihydroxyisovaleric acid; 2-dehydropantoate; 4'-Phosphopantothenoylcysteine; 4'-phosphopantetheine; 5,10-Methylene-THF; Adenine; Adenosine diphosphate; Adenosine monophosphate; Adenosine triphosphate; Carbon dioxide; Coenzyme A; Cytidine monophosphate; Cytidine triphosphate; D-4'-Phosphopantothenate; Dephospho-CoA; Hydrogen Ion; L-Aspartic acid; L-Cysteine; NADP; NADPH; Pantothenic acid; Pyrophosphate; Tetrahydrofolic acid; Water; α-Ketoisovaleric acid; β-Alanine

Summary:
The CoA biosynthesis requires compounds from two other pathways: aspartate metabolism and valine biosynthesis. It requires a Beta-Alanine and R-pantoate. The compound (R)-pantoate is generated in two reactions, as shown by the interaction of alpha-ketoisovaleric acid, 5,10 methylene-THF and water through a 3-methyl-2-oxobutanoate hydroxymethyltransferase resulting in a tetrahydrofolic acid and a 2-dehydropantoate. 2-dehydropantoate interacts with hydrogen through a NADPH driven acetohydroxy acid isomeroreductase resulting in the release of NADP and R-pantoate. On the other hand L-aspartic acid interacts with a hydrogen ion and gets decarboxylated through an Aspartate 1- decarboxylase resulting in a carbon dioxide and a Beta-alanine. Beta-alanine and R-pantoate interact with an ATP driven pantothenate synthetase resulting in pyrophosphate, AMP, hydrogen ion and pantothenic acid. Pantothenic acid is phosphorylated through a ATP-driven pantothenate kinase resulting in a ADP, a hydrogen ion and D-4'-Phosphopantothenate. The latter interacts with a CTP and a L-cysteine resulting in a fused 4'phosphopantothenoylcysteine decarboxylase and phosphopantothenoylcysteine synthetase resulting in a hydrogen ion, a pyrophosphate, a CMP and 4-phosphopantothenoylcysteine. The latter compound interacts with a hydrogen ion through a fused 4'-phosphopantothenoylcysteine decarboxylase and phosphopantothenoylcysteine synthetase resulting in the release of carbon dioxide and 4-phosphopantetheine. 4-phosphopantetheine reacts with ATP, hydrogen ion and an phosphopantetheine adenylyltransferase resulting in a release of pyrophosphate, and dephospho-CoA. Dephospho-CoA reacts with an ATP driven dephospho-CoA kinase resulting in a ADP , a hydrogen ion and a Coenzyme A. Dephospho-CoA also reacts with 2-(5''-triphosphoribosyl)-3'-dephosphocoenzyme-A synthase (citG) to form both adenine and 2'-(5-Triphosphoribosyl)-3'-dephospho-CoA. In this pathway, all enzymes are essential for the cell growth. Biosynthetic pathway for producing CoA is same for most organisms (with exception of differences in the functionality of involved enzymes). In plants, every step is catalyzed by monofunctional enzymes instead of biofunctional enzymes.

References:
PMID 16415216, PMID 17873050, PMID 8837478, PMID 8202364, PMID 9278503, PMID 8096212, PMID 16738553, PMID 10736170, PMID 3003115, PMID 1379743, PMID 1328157, PMID 1311303, PMID 3073109, PMID 7686882, PMID 2033061, PMID 8041620

Pathway: Pantothenate and CoA Biosynthesis (SMP0000848, PW000828)